Pathway figure: Role of the RIG-1-like Receptors (RLRs) signaling pathway in antitumor immunity
Paper: Promising Targets for Cancer Immunotherapy: TLRs, RLRs, and STING-Mediated Innate Immune Pathways. Kai Li, et al. Int J Mol Sci. 2017 Feb;18(2):404. PMC5343938, Figure 3
Automatic matches of the figure's words to Homo sapiens gene names (unchecked): MAVS, TBK1, CASP3, IRF3

Caption: Role of the RIG-1-like Receptors (RLRs) signaling pathway in antitumor immunity. Triggering of RLRs signaling by using oncolytic viruses or synthetic ligands in tumors cells can directly induce tumor cell death via interferon (IFN)-dependent or -independent manner. In addition, these agents are also sensed by host immune cells (primarily dendritic cells), resulting in activation of cluster of differentiation 8+ (CD8+) T cells or natural killer (NK) cells, which exhibit an antitumor immune response. RLRs-mediated chemokines and cytokines production in the tumor site also contributes to recruitment of effector T cells. Tumor associated antigens from apoptotic tumor cells are presented to CD8+ T cell for producing tumor-antigen-specific cytotoxic CD8+ T cells.
